MNXR203227: reaction in the MetaNetX namespace

Reaction: an (R)-hydroxy ester + NADP(+) = H(+) + an alpha-ketoester + NADPH
Mass and charge balanced.
Compounds:
- an (R)-hydroxy ester (MNXM1561391; chebi:231641), C2H2O3*2, charge 0, SMILES [*]OC(=O)[C@@H]([*])O
- NADP(+) (MNXM5; chebi:58349), C21H25N7O17P3, charge -3, SMILES NC(=O)C1=CC=C[N+]([C@@H]2O[C@H](COP(=O)([O-])OP(=O)([O-])OC[C@H]3O[C@@H](N4C=NC5=C4N=CN=C5N)[C@H](OP(=O)([O-])[O-])[C@@H]3O)[C@@H](O)[C@H]2O)=C1
- H(+) (MNXM1; mnx:PROTON), H, charge 1, SMILES [H+]
- an alpha-ketoester (MNXM41334; chebi:51848), C2O3*2, charge 0, SMILES [*]OC(=O)C([*])=O
- NADPH (MNXM738702; chebi:57783), C21H26N7O17P3, charge -4, SMILES NC(=O)C1=CN([C@@H]2O[C@H](COP(=O)([O-])OP(=O)([O-])OC[C@H]3O[C@@H](N4C=NC5=C4N=CN=C5N)[C@H](OP(=O)([O-])[O-])[C@@H]3O)[C@@H](O)[C@H]2O)C=CC1

The same reaction in each source database:
- Rhea 80767: an alpha-ketoester + NADPH + H(+) = an (R)-hydroxy ester + NADP(+)
